Organism: Actinobacillus pleuropneumoniae serotype 7 (strain AP76)

Sub-pathway: 5-aminolevulinate from L-glutamyl-tRNA(Glu)
Step 1 of 2: Glutamyl-tRNA reductase, gene hemA (APP7_0428), UniProt B3H0R8, EC 1.2.1.70
  (S)-4-amino-5-oxopentanoate + tRNA(Glu) + NADP(+) = L-glutamyl-tRNA(Glu) + NADPH + H(+) [RHEA:12344]
  Evidence for the pathway: by sequence model
Step 2 of 2: Glutamate-1-semialdehyde 2,1-aminomutase, gene hemL (APP7_1617), UniProt B3GYN8, EC 5.4.3.8
  (S)-4-amino-5-oxopentanoate = 5-aminolevulinate [RHEA:14265]
  Cofactors: pyridoxal 5'-phosphate
  Location: Cytoplasm
  Evidence for the pathway: by sequence model

Sub-pathway: coproporphyrinogen-III from 5-aminolevulinate
Step 4 of 4: Uroporphyrinogen decarboxylase, gene hemE (APP7_0112), UniProt B3GZV2, EC 4.1.1.37
  uroporphyrinogen III + 4 H(+) = coproporphyrinogen III + 4 CO2 [RHEA:19865]
  Location: Cytoplasm
  Function: Catalyzes the decarboxylation of four acetate groups of uroporphyrinogen-III to yield coproporphyrinogen-III.
  Evidence for the pathway: by sequence model

Pathway: protoporphyrin-IX biosynthesis (porphyrin-containing compound metabolism) in Actinobacillus pleuropneumoniae serotype 7 (strain AP76).
